perillyl alcohol
Rattus norvegicus, Comparative Toxicogenomics Database, MeSH C032208

Perillyl alcohol results in increased expression of protein:
- Fntb, Rhob (PMID 15959631)

Perillyl alcohol results in decreased expression of mRNA:
- Fntb (PMID 15959631)

Perillyl alcohol results in increased expression of mRNA:
- Rhob (PMID 15959631)

Interactions in context:
- perillyl alcohol inhibits the reaction [Ethanol results in decreased activity of CAT protein] (PMID 20923693)
- [Vitamin A co-treated with perillyl alcohol] results in decreased expression of FNTA protein (PMID 15959631)
- [perillyl alcohol co-treated with Vitamin A] results in decreased expression of FNTB mRNA (PMID 15959631)
- perillyl alcohol inhibits the reaction [Ethanol results in decreased activity of GSR protein] (PMID 20923693)
- perillyl alcohol inhibits the reaction [Ethanol results in decreased activity of H6PD protein] (PMID 20923693)
- perillyl alcohol inhibits the reaction [Ethanol results in increased activity of RELA protein] (PMID 20923693)
- [perillyl alcohol co-treated with Vitamin A] results in increased expression of RHOA mRNA (PMID 15959631)
- [perillyl alcohol co-treated with Vitamin A] affects the expression of RHOB mRNA (PMID 15959631)
- [perillyl alcohol co-treated with Vitamin A] affects the expression of RHOB protein (PMID 15959631)
- perillyl alcohol inhibits the reaction [Ethanol results in increased expression of TNF protein] (PMID 20923693)
